dissimilatory sulfate reduction I (to hydrogen sufide)) (MetaCyc pathway; reactions matched in BKMS-react)

- sulfate adenylyltransferase (EC 2.7.7.4) [Homo sapiens PAPSS1, PAPSS2; Mus musculus Papss1, Papss2; Saccharomyces cerevisiae S288C MET3; Escherichia coli K-12 cysD, cysN; Arabidopsis thaliana APS1, APS2, APS3, APS4; Bacillus subtilis subsp. subtilis str. 168 sat, yitA]: ATP + sulfate = diphosphate + adenylyl sulfate
   note: natural substrates
   ids: KEGG R00529; MetaCyc SULFATE-ADENYLYLTRANS-RXN; SABIO-RK 947; BRENDA BR47884
-  (EC 1.8.5.M1): hydrogen sulfide + [DsrC protein]-dithiol + electron-transfer quinone = [DsrC]-trisulfide + electron-transfer quinol
   note: natural substrates, protein
   ids: MetaCyc RXN-17804
- no enzyme assigned: reduced QmoABC electron-transfer protein complex + menaquinone = oxidized QmoABC electron-transfer protein complex + menaquinol
   note: natural substrates, generic, protein
   ids: MetaCyc RXN-23227
-  (EC 1.8.1.M5): [DsrC]-trisulfide + H2O + NAD+ = sulfite + [DsrC protein]-dithiol + NADH + H+
   note: natural substrates, protein
   ids: MetaCyc RXN-17803
- adenylyl-sulfate reductase (EC 1.8.99.2): sulfite + AMP + oxidized QmoABC electron-transfer protein complex + H+ = adenosine 5'-phosphosulfate + reduced QmoABC electron-transfer protein complex
   note: natural substrates, generic, protein
   ids: MetaCyc ADENYLYLSULFATE-REDUCTASE-RXN
Gene names in square brackets are Swiss-Prot proteins with that EC number.